Organism: Shigella sonnei (strain Ss046)

Sub-pathway: S-methyl-5-thio-alpha-D-ribose 1-phosphate from S-methyl-5'-thioadenosine (hydrolase route)
Step 1 of 2: 5'-methylthioadenosine/S-adenosylhomocysteine nucleosidase, gene mtnN (SSON_0171), UniProt Q3Z5J8, EC 3.2.2.9
  S-adenosyl-L-homocysteine + H2O = S-(5-deoxy-D-ribos-5-yl)-L-homocysteine + adenine [RHEA:17805]
  S-methyl-5'-thioadenosine + H2O = 5-(methylsulfanyl)-D-ribose + adenine [RHEA:13617]
  5'-deoxyadenosine + H2O => 5-deoxy-D-ribose + adenine [RHEA:29859]
  Function: Catalyzes the irreversible cleavage of the glycosidic bond in both 5'-methylthioadenosine (MTA) and S-adenosylhomocysteine (SAH/AdoHcy) to adenine and the corresponding thioribose, 5'-methylthioribose and S-ribosylhomocysteine, respectively. Also cleaves 5'-deoxyadenosine, a toxic by-product of radical S-adenosylmethionine (SAM) enzymes, into 5-deoxyribose and adenine. Thus, is required for in vivo function of the radical SAM enzymes biotin synthase and lipoic acid synthase, that are inhibited by 5'-deoxyadenosine accumulation.
  Evidence for the pathway: by sequence model

Pathway: L-methionine biosynthesis via salvage pathway (amino-acid biosynthesis) in Shigella sonnei (strain Ss046).
